1D-myo-inositol hexakisphosphate biosynthesis IV (Dictyostelium) (MetaCyc pathway; reactions matched in BKMS-react)

1. D-glucose 6-phosphate = 1D-myo-inositol 3-phosphate
   enzyme: inositol-3-phosphate synthase (EC 5.5.1.4) [Homo sapiens ISYNA1; Mus musculus Isyna1; Saccharomyces cerevisiae S288C INO1; Arabidopsis thaliana IPS1, IPS2, IPS3]
   note: natural substrates
   ids: KEGG R07324; MetaCyc MYO-INOSITOL-1-PHOSPHATE-SYNTHASE-RXN; SABIO-RK 1181; BRENDA BR262
2. ATP + myo-inositol = ADP + 1D-myo-inositol 3-phosphate
   enzyme: inositol 3-kinase (EC 2.7.1.64) [Arabidopsis thaliana At5g58730]
   note: also called "ATP:myo-inositol 1-phosphotransferase" on old nomenclature system of inositol numbering; natural substrates
   ids: KEGG R07279; MetaCyc MYO-INOSITOL-1-KINASE-RXN; BRENDA BR47388
3. ATP + 1D-myo-inositol 1,3,4,6-tetrakisphosphate = ADP + 1D-myo-inositol 1,3,4,5,6-pentakisphosphate
   enzyme: inositol-tetrakisphosphate 5-kinase (EC 2.7.1.140) [Homo sapiens IPMK; Mus musculus Ipmk; Arabidopsis thaliana IPK2a, IPK2b]; inositol-polyphosphate multikinase (EC 2.7.1.151) [Homo sapiens IPMK; Mus musculus Ipmk; Saccharomyces cerevisiae S288C ARG82; Arabidopsis thaliana IPK2a, IPK2b]; inositol-1,3,4-trisphosphate 5/6-kinase (EC 2.7.1.159) [Homo sapiens ITPK1; Mus musculus Itpk1; Arabidopsis thaliana ITPK1, ITPK2, ITPK3, ITPK4]
   note: natural substrates
   ids: KEGG R03478; MetaCyc 2.7.1.140-RXN; SABIO-RK 3272; BRENDA BR47751
4. 1D-myo-inositol 3-monophosphate + ATP = H+ + D-myo-inositol (3,6)-bisphosphate + ADP
   enzyme: no enzyme assigned
   note: natural substrates
   ids: MetaCyc RXN-10982
5. ATP + 1D-myo-inositol 1,3,4,5,6-pentakisphosphate = ADP + 1D-myo-inositol hexakisphosphate
   enzyme: inositol-polyphosphate multikinase (EC 2.7.1.151) [Homo sapiens IPMK; Mus musculus Ipmk; Saccharomyces cerevisiae S288C ARG82; Arabidopsis thaliana IPK2a, IPK2b]; inositol-pentakisphosphate 2-kinase (EC 2.7.1.158) [Homo sapiens IPPK; Mus musculus Ippk; Saccharomyces cerevisiae S288C IPK1; Arabidopsis thaliana IPK1]
   note: natural substrates
   ids: KEGG R05202; MetaCyc RXN-7163; SABIO-RK 4813; BRENDA BR48674
6. D-myo-inositol (3,6)-bisphosphate + ATP = H+ + D-myo-inositol (3,4,6)-trisphosphate + ADP
   enzyme: no enzyme assigned
   note: natural substrates
   ids: MetaCyc RXN-10983
7. D-myo-inositol (3,4,6)-trisphosphate + ATP = D-myo-inositol (1,3,4,6)-tetrakisphosphate + ADP + H+
   enzyme: inositol-1,3,4-trisphosphate 5/6-kinase (EC 2.7.1.159) [Homo sapiens ITPK1; Mus musculus Itpk1; Arabidopsis thaliana ITPK1, ITPK2, ITPK3, ITPK4]
   note: natural substrates
   ids: MetaCyc RXN-10984
Gene names in square brackets are Swiss-Prot proteins with that EC number.